DOLICHOL (cpd26918) in ModelSEED biochemistry

formula C80H132O, charge 0, mass 1108.0; SMILES CC(C)=CCC/C(C)=C/CC/C(C)=C/CC/C(C)=C\CC/C(C)=C\CC/C(C)=C\CC/C(C)=C\CC/C(C)=C\CC/C(C)=C\CC/C(C)=C\CC/C(C)=C\CC/C(C)=C\CC/C(C)=C\CC/C(C)=C\CC/C(C)=C\CCC(C)CCO; InChIKey COURORAOJFKVCU-AMBVJARFSA-N

Synonyms: 4-{alpha-[(2E,6E)-3,7,11-trimethyldodeca-2,6,10-trien-1-yl]poly[(2Z)-2-methylbut-2-ene-1,4-diyl]}-3-methylbutan-1-ol; a ditrans,polycis-dolichol; a dolichol

MetaCyc DOLICHOL

Formed in:
- H2O + DOLICHOLP => Phosphate + DOLICHOL (rxn19639, EC 3.1.3.51)
- NADPH + H+ + di-trans, poly-cis-polyprenol (C80) <=> NADP + DOLICHOL (rxn25954, EC 1.3.1.94)
Consumed in:
- Lecithin + DOLICHOL <=> 2-Lysophosphatidylcholines + ACYLDOLICHOL (rxn17486, EC 2.3.1.83)
- CTP + DOLICHOL <=> H+ + CDP + DOLICHOLP (rxn19636, EC 2.7.1.108)
- Palmitoyl-CoA + DOLICHOL <=> CoA + Dolichyl palmitate (rxn19638, EC 2.3.1.123)
- Lecithin + DOLICHOL <=> 2-Lysophosphatidylcholines (rxn45280, EC 2.3.1.83)